Glucose metabolic crosstalk and regulation in brain function and diseases
Glucose metabolic crosstalk and regulation in brain function and diseases. Shuai Zhang, et al. Prog Neurobiol. ;204:102089-102089. PMC8380002, F3

Pathways of glucose metabolism for ATP production and synthesis of biological compounds. The glycolytic (oxygen-independent) and mitochondrial tricarboxylic acid (TCA) cycle (oxygen dependent) pathways contribute to ATP generation for energetic support in the brain. Additionally, glucose-6-P can enter into the pentose phosphate pathway (PPP) for producing NADPH, regulating redox reaction, and providing a source of nucleotides. Glucose can be stored primarily in astrocytes as glycogen in response to stress. Additionally, glucose metabolites 3-phosphoglycerate and pyruvate are implicated in the synthesis of amino acids, directly or indirectly, via the TCA cycle. GA3P contributes to the synthesis of fatty acids and nucleic acids. The H(1–6) and C(1–6) atoms in glucose can be traced to different metabolites. C(1–3) atoms in glucose enter into pyruvate and C(1–5) and access the PPP pathway. H atoms are widely distributed in nucleic acids, fatty acids, and amino acids. HK, hexokinase; GPI, glucose-6-phosphate isomerase; PFK, phosphofructokinase; DHAP, dihydroxyacetone phosphate; GA3P, glyceraldehyde-3-phosphate; G6PDH, glucose-6-phosphate dehydrogenase; 6-PGL, 6-phosphoglucono-d-lactone; PGM, phosphoglucomutase; GS, glycogen synthase; DE, debranching enzyme; GP, glycogen phosphorylase; LDH, lactate dehydrogenase.
